RAI14
Type: protein
Organism: Homo sapiens
Identifier: Q9P0K7
Protein name: Ankycorbin

Curated causal relations that act on it:
1. MAPK1 (Mitogen-activated protein kinase 1) acts, with unknown effect, on RAI14 by phosphorylation at Thr249 (SQDADLKtPTKPKQH).
  Evidence (PMID 22028470; Mus musculus, NIH-3T3 cell): We have optimized a chemical genetic system using analog-sensitive ERK2, a form of ERK2 engineered to use an analog of adenosine 5'-triphosphate (ATP), to tag and isolate ERK2 substrates in vitro. This approach identified 80 proteins phosphorylated by ERK2, 13 of which are known ERK2 substrates. With this improved methodology, we detected 98 sites directly phosphorylated by ERK2 on 80 proteins from NIH 3T3-L1 fibroblasts. Thirteen of these proteins are known substrates and the rest represent previously unknown kinase/substrate interactions. (table1)